A KEGG ortholog group

Name of this ortholog: adhesin PapG
KEGG ortholog K12522
Symbol: papG
